Candidate Homo sapiens genes, from OCR of the figure and alias matching: BRCA1, BRCA2, RAD51, RAD52

Caption: . The working model of the effect of VPA at safe and critical doses on anti-cancer radiosensitization through inhibiting BRCA1-Rad51-mediated HR and Ku80-mediated NHEJ pathways.
Paper: Valproic acid causes radiosensitivity of breast cancer cells via disrupting the DNA repair pathway. Yue Luo, et al. Toxicol Res (Camb). 2016 May 1;5(3):859-870. PMC6060714, Fig. 6
Pathway figure: Valproic acid causes radiosensitivity of breast cancer cells via disrupting the DNA repair pathway
